Engineering Escherichia coli for autoinducible production of L-valine: An example of an artificial positive feedback loop in amino acid biosynthesis
Engineering Escherichia coli for autoinducible production of L-valine: An example of an artificial positive feedback loop in amino acid biosynthesis. Natalia V. Geraskina, et al. PLoS One. 2019;14(4):e0215777. PMC6483228, F1

Metabolic pathway for BCAA (L-valine, L-leucine and L-isoleucine) synthesis consists of several reactions catalyzed by the following enzymes: acetohydroxy acid synthase I (encoded by ilvBN genes)/II (encoded by ilvGM genes)/III (encoded by ilvIH genes), isomeroreductase (encoded by the ilvC gene), dihydroxyacid dehydratase (encoded by the ilvD gene), and aminotransferase B (encoded by the ilvE gene).
